Pathway: thiamine diphosphate biosynthesis
Organism: Clostridium novyi (strain NT)

Class: Cofactor biosynthesis

Member: Phosphomethylpyrimidine synthase, gene thiC (NT01CX_0092), UniProt A0Q1U9, EC 4.1.99.17
  5-amino-1-(5-phospho-beta-D-ribosyl)imidazole + S-adenosyl-L-methionine = 4-amino-2-methyl-5-(phosphooxymethyl)pyrimidine + CO + 5'-deoxyadenosine + formate + L-methionine + 3 H(+) [RHEA:24840]
  Cofactors: [4Fe-4S] cluster
  Function: Catalyzes the synthesis of the hydroxymethylpyrimidine phosphate (HMP-P) moiety of thiamine from aminoimidazole ribotide (AIR) in a radical S-adenosyl-L-methionine (SAM)-dependent reaction.
  Evidence for the pathway: by sequence model

Sub-pathway: 4-methyl-5-(2-phosphoethyl)-thiazole from 5-(2-hydroxyethyl)-4-methylthiazole
Step 1 of 1: Hydroxyethylthiazole kinase, gene thiM (NT01CX_0247), UniProt A0Q299, EC 2.7.1.50
  5-(2-hydroxyethyl)-4-methylthiazole + ATP = 4-methyl-5-(2-phosphooxyethyl)-thiazole + ADP + H(+) [RHEA:24212]
  Cofactors: Mg(2+)
  Evidence for the pathway: by sequence model

Sub-pathway: thiamine phosphate from 4-amino-2-methyl-5-diphosphomethylpyrimidine and 4-methyl-5-(2-phosphoethyl)-thiazole
Step 1 of 1: Thiamine-phosphate synthase, gene thiE (NT01CX_0248), UniProt A0Q2A0, EC 2.5.1.3
  2-[(2R,5Z)-2-carboxy-4-methylthiazol-5(2H)-ylidene]ethyl phosphate + 4-amino-2-methyl-5-(diphosphooxymethyl)pyrimidine + 2 H(+) = thiamine phosphate + CO2 + diphosphate [RHEA:47844]
  2-(2-carboxy-4-methylthiazol-5-yl)ethyl phosphate + 4-amino-2-methyl-5-(diphosphooxymethyl)pyrimidine + 2 H(+) = thiamine phosphate + CO2 + diphosphate [RHEA:47848]
  4-methyl-5-(2-phosphooxyethyl)-thiazole + 4-amino-2-methyl-5-(diphosphooxymethyl)pyrimidine + H(+) = thiamine phosphate + diphosphate [RHEA:22328]
  Cofactors: Mg(2+)
  Function: Condenses 4-methyl-5-(beta-hydroxyethyl)thiazole monophosphate (THZ-P) and 2-methyl-4-amino-5-hydroxymethyl pyrimidine pyrophosphate (HMP-PP) to form thiamine monophosphate (TMP).
  Evidence for the pathway: by sequence model
